MNXR159035: Beta-ketoacyl CoA thiolase (14:2 3-oxo-(7Z,10Z))

Reaction: 3-oxo-(7Z,10Z)-tetradecadienoyl-CoA (MNXM1091915) + CoA (MNXM727276) = (5Z,8Z)-dodecadienoyl-CoA (MNXM1092819) + acetyl-CoA (MNXM1104266)
Not balanced or not checked.
Compounds:
- 3-oxo-(7Z,10Z)-tetradecadienoyl-CoA (MNXM1091915; biggM:3otd710coa)
- CoA (MNXM727276; chebi:57287), C21H32N7O16P3S, charge -4, SMILES CC(C)(COP(=O)([O-])OP(=O)([O-])OC[C@H]1O[C@@H](N2C=NC3=C2N=CN=C3N)[C@H](O)[C@@H]1OP(=O)([O-])[O-])[C@@H](O)C(=O)NCCC(=O)NCCS
- (5Z,8Z)-dodecadienoyl-CoA (MNXM1092819; biggM:dd58coa)
- acetyl-CoA (MNXM1104266; chebi:57288), C23H34N7O17P3S, charge -4, SMILES CC(=O)SCCNC(=O)CCNC(=O)[C@H](O)C(C)(C)COP(=O)([O-])OP(=O)([O-])OC[C@H]1O[C@@H](N2C=NC3=C2N=CN=C3N)[C@H](O)[C@@H]1OP(=O)([O-])[O-]

The same reaction in each source database:
- BiGG KAT142_3OXO7Z10Z_m (Beta-ketoacyl CoA thiolase (14:2 3-oxo-(7Z,10Z))): Acetyl-CoA + (5Z,8Z)-dodecadienoyl-CoA = Coenzyme A + 3-oxo-(7Z,10Z)-tetradecadienoyl-CoA
